GPR84
Type: protein
Organism: Homo sapiens
Identifier: Q9NQS5
Protein name: G protein-coupled receptor 84

Targets:
1. GPR84 up-regulates the activity of GNAI1 by binding. PMID 35302493, PMID 31160049
2. GPR84 up-regulates the activity of GNAI2 by binding. PMID 35302493
3. GPR84 up-regulates the activity of GNAI3 by binding. PMID 31160049
4. GPR84 up-regulates the activity of GNAO1 by binding. PMID 31160049
5. GPR84 up-regulates the activity of GNAZ by binding. PMID 35302493, PMID 31160049